MNXR111242: L-amino acid:L-amino acid ligase (ADP-forming)

Reaction: 2 an L-alpha-amino acid (MNXM381) + ATP (MNXM3) = ADP (MNXM40333) + an L-aminoacyl-L-amino acid (MNXM800) + phosphate (MNXM9)
Not balanced or not checked.
Compounds:
- an L-alpha-amino acid (MNXM381; chebi:59869), C2H4NO2*, charge 0, SMILES [*][C@H]([NH3+])C(=O)[O-]
- ATP (MNXM3; chebi:30616), C10H12N5O13P3, charge -4, SMILES NC1=NC=NC2=C1N=CN2[C@@H]1O[C@H](COP(=O)([O-])OP(=O)([O-])OP(=O)([O-])[O-])[C@@H](O)[C@H]1O
- ADP (MNXM40333; chebi:456216), C10H12N5O10P2, charge -3, SMILES NC1=NC=NC2=C1N=CN2[C@@H]1O[C@H](COP(=O)([O-])OP(=O)([O-])[O-])[C@@H](O)[C@H]1O
- an L-aminoacyl-L-amino acid (MNXM800; chebi:77460), C4H6N2O3*2, charge 0, SMILES [*][C@H]([NH3+])C(=O)N[C@@H]([*])C(=O)[O-]
- phosphate (MNXM9; chebi:43474), HO4P, charge -2, SMILES [H]OP(=O)([O-])[O-]
EC numbers: 6.3.2.28 (Transferred entry: 6.3.2.49)

The same reaction in each source database:
- ModelSEED rxn07457 (L-amino acid:L-amino acid ligase (ADP-forming)): ATP + 2 L-Amino acid = ADP + Phosphate + H+ + L-Aminoacyl-L-amino acid
